Organism: Oryza sativa

Steps in order:

(1) (-)-(4S)-limonene synthase
Reaction: GPP -> (-)-limonene + PPi
Takes place in: plastid stroma
Catalyst: (4S)-limonene synthase, (4S)-limonene synthase activity (EC 4.2.3.16)
Geranyl-PP is converted into (-)-limonene by enzymatic activity of (4S)-limonene synthase.
Where:
  GPP = geranyl diphosphate
  (-)-limonene = (4S)-limonene
  (4S)-limonene synthase = any of exostosin family protein (LOC_OS01G01780.1) (Os01g0107700), exostosin family protein (LOC_OS01G45350.1) (OsI_03019)
Leads to: step 8

(2) geranyl-PP->(-)-beta-pinene+diphosphate
Reaction: GPP -> (-)-beta-pinene + PPi
Takes place in: plastid stroma
Geranyl-PP is converted into (-)-beta-pinene by enzymatic activity of an unknown gene product.
Leads to: step 8

(3) geranyl-PP->(-)-alpha-pinene+diphosphate
Reaction: GPP -> PPi + (-)-alpha-pinene
Takes place in: plastid stroma
Geranyl-PP is converted into (-)-alpha-pinene by enzymatic activity of an unknown gene product.
Leads to: step 8

(4) Myrcene synthase
Reaction: GPP -> beta-myrcene + PPi
Takes place in: plastid stroma
Geranyl-PP is converted into beta-myrcene by enzymatic activity of an unknown gene product.
Leads to: step 8

(5) geranyl-PP->(-)-beta-phellandrene+diphosphate
Reaction: GPP -> (-)-beta-phellandrene + PPi
Takes place in: plastid stroma
Geranyl-PP is converted into (-)-beta-phellandrene by enzymatic activity of an unknown gene product.
Leads to: step 8

(6) geranyl-PP->(+)-3-carene+diphosphate
Reaction: GPP -> (+)-3-carene + PPi
Takes place in: plastid stroma
Geranyl-PP is converted into (+)-3-carene by enzymatic activity of an unknown gene product.
Where:
  (+)-3-carene = (+)-car-3-ene
Leads to: step 8

(7) geranyl-PP->tricyclene+diphosphate
Reaction: GPP -> tricyclene + PPi
Takes place in: plastid stroma
Geranyl-PP is converted into tricyclene by enzymatic activity of an unknown gene product.
Leads to: step 8

(8) geranyl-PP->(-)-camphene+diphosphate
Reaction: GPP -> (-)-camphene + PPi
Takes place in: plastid stroma
Geranyl-PP is converted into (-)-camphene by enzymatic activity of an unknown gene product.

Members (1): Os01g0107700
Oryza sativa Indica Group genes: OsI_03019

Name of the pathway: Oleoresin monoterpene volatiles biosynthesis
Plant Reactome R-OSA-1119593; GO: monoterpene biosynthetic process (GO:0043693)

Parent pathway: Secondary metabolism

oleoresin monoterpene volatiles biosynthesis
Developed by Gramene.org